Curated chemical-gene interactions, Comparative Toxicogenomics Database
Organism: Danio rerio

Interactions in context:
- the compound binds to and affects the activity of AR protein (PMID 33049310)
- the compound binds to and results in increased activity of ESR1 protein (PMID 33049310)
- the compound binds to and results in increased activity of ESR2B protein (PMID 33049310)
- the compound binds to and results in increased activity of THRB protein (PMID 33049310)

Compound: metconazole (MeSH C000627121)
